MNXR178697: TRANS-RXNAVI-26408.ce.brachyexp.CPD-730_CPD-730

Reaction: (1S,2S)-OPC-8 (MNXM732651) [side 1] = (1S,2S)-OPC-8 (MNXM732651) [side 2]
Mass and charge balanced. Transport between compartments.
Compounds:
- (1S,2S)-OPC-8 (MNXM732651; chebi:191855), C18H29O3, charge -1, SMILES CC/C=C\C[C@@H]1C(=O)CC[C@@H]1CCCCCCCC(=O)[O-]

The same reaction in each source database:
- ModelSEED rxn29357 (TRANS-RXNAVI-26408.ce.brachyexp.CPD-730_CPD-730): OPC-8:0 [outside] = OPC-8:0 [inside]
